Possible Homo sapiens genes, matched automatically to the figure's text: SLC5A8, SLC12A8, SLC29A3, SLC29A2, SLC29A4, SLC29A1, NAMPT, NRK, NADK, BAX, NNT, SLC25A51, SIRT3, NMNAT3
Possible Mus musculus genes, matched automatically to the figure's text: Slc5a8, Slc12a8, Slc29a3, Slc29a2, Slc29a4, Slc29a1, Nampt, Nrk, nr, Nadk, Bax, Nnt, ac, Slc25a51, Sirt3, Nmnat3

Caption: NAD+ can be synthesized from multiple precursors, including Trp, NA, NAM, NMN, NAR, and NR. NAD+ mainly exerts biological functions in mitochondria via regulating mitochondria membrane transporter SLC25A51 (MCART1 in the heart), affecting the transport of metabolic substrates, ATP, and ions. Sirtuins and PARP are the main NAD+ consumers.
Paper: Targeting NAD+: is it a common strategy to delay heart aging?. Yang Yuan, et al. Cell Death Discov. 2022;8:230. PMC9042931, F2
Pathway figure: Schematic diagram illustrating intracellular pathways of NAD+ synthesis, NAD+ metabolism, and NAD+ signaling pathway in mitochondria
